Long Non-Coding RNAs in Epithelial-Mesenchymal Transition-Related Signaling Pathways in Prostate Cancer
The Role of Long Non-Coding RNAs in Epithelial-Mesenchymal Transition-Related Signaling Pathways in Prostate Cancer. Dexin Shen, et al. Front Mol Biosci. 2022;9:939070. PMC9339612, F1

The ceRNA network of lncRNA in regulating downstream signaling pathway. MAGI2-AS3 and NORAD regulate STAT3 or Wnt/β-catenin signaling pathway via sponging miR-424-5p or miR-30a-5p, respectively.

Possible Homo sapiens genes, matched automatically to the figure's text: MAGI2-AS3, COP1, STAT3, RAB11A, CTNNB1, NORAD
